Organism: Homo sapiens
Source: OmniPath, locational category of intercellular communication

Members (4203):
- , 113, AAK1, AAMP, ABCA1, ABCA5, ABCA7, ABCA8, ABCB1, ABCB11, ABCB4, ABCB5, ABCB6, ABCC1, ABCC10, ABCC11, ABCC2, ABCC3, ABCC4, ABCC5, ABCC6, ABCC8, ABCG1, ABCG2, ABCG4, ABCG5, ABCG8, ABHD17A, ABHD17B, ABHD2, ACAN, ACAP2, ACE, ACE2, ACHE, ACKR1, ACKR2, ACKR3, ACKR4, ACP3, ACP4, ACSBG1, ACSL4, ACSL5, ACTN1, ACVR1, ACVR1B, ACVR1C, ACVR2A, ACVR2B
- ACVRL1, ACY3, ADA, ADAM10, ADAM12, ADAM15, ADAM17, ADAM2, ADAM20, ADAM21, ADAM22, ADAM23, ADAM28, ADAM9, ADAP2, ADCY1, ADCY10, ADCY2, ADCY3, ADCY4, ADCY5, ADCY6, ADCY8, ADCY9, ADCYAP1R1, ADD1, ADD2, ADD3, ADGRA2, ADGRA3, ADGRB1, ADGRB2, ADGRB3, ADGRD1, ADGRE1, ADGRE2, ADGRE3, ADGRE4P, ADGRE5, ADGRF1, ADGRF5, ADGRG1, ADGRG2, ADGRG3, ADGRG5, ADGRG6, ADGRL1, ADGRL2, ADGRL3, ADGRL4
- ADGRV1, ADI1, ADIPOR1, ADIPOR2, ADORA1, ADORA2A, ADORA2B, ADORA3, ADRA1A, ADRA1B, ADRA1D, ADRA2A, ADRA2B, ADRA2C, ADRB1, ADRB2, ADRB3, ADTRP, AFDN, AGER, AGR2, AGTR1, AGTR2, AHCYL1, AIFM2, AIG1, AJAP1, AJM1, AJUBA, AKAP7, AKR1A1, AKT1, AKT2, AKTIP, ALCAM, ALDH3B1, ALK, ALKAL1, ALKAL2, ALOX15, ALPG, ALPI, ALPK2, ALPL, ALPP, AMBP, AMER1, AMER2, AMER3, AMFR
- AMIGO1, AMIGO2, AMN, ANK2, ANK3, ANKH, ANKRD13A, ANKRD13B, ANKRD13D, ANKRD24, ANKRD27, ANO1, ANO10, ANO2, ANO3, ANO4, ANO5, ANO6, ANO7, ANO8, ANO9, ANOS1, ANPEP, ANTXR1, ANTXR2, ANXA1, ANXA13, ANXA2, AOC1, AOC2, AOC3, AP2A1, AP2A2, AP2B1, AP2M1, AP2S1, APBB1, APBB1IP, APC, APCDD1, APLNR, APLP1, APLP2, APOA1, APOBR, APOLD1, APP, APPL2, AQP1, AQP10
- AQP11, AQP2, AQP3, AQP4, AQP5, AQP7, AQP8, AQP9, AR, ARAP1, ARAP3, ARF6, ARHGAP10, ARHGAP35, ARHGAP5, ARHGEF18, ARHGEF25, ARHGEF28, ARHGEF39, ARL13B, ARL4A, ARL4C, ARL4D, ARL6IP5, ARMH4, ARRB1, ARRB2, ARRDC1, ARRDC3, ARRDC4, ART1, ART3, ART4, ASAH2, ASAP2, ASGR1, ASGR2, ASIC1, ASIC2, ASIC3, ASIC4, ASIC5, ASTL, ASTN1, ATF4, ATP10A, ATP10D, ATP11A, ATP11C, ATP12A
- ATP1A1, ATP1A2, ATP1A3, ATP1A4, ATP1B1, ATP1B2, ATP1B3, ATP2A2, ATP2B1, ATP2B2, ATP2B3, ATP2B4, ATP2C2, ATP4A, ATP4B, ATP5F1A, ATP5F1B, ATP6AP2, ATP6V0A2, ATP6V0A4, ATP6V1B1, ATP6V1B2, ATP6V1E1, ATP6V1G1, ATP7A, ATP8A1, ATP8A2, ATP8B1, ATP8B2, ATP8B4, ATP9A, ATRAID, ATRN, ATXN10, AURKA, AVPR1A, AVPR1B, AVPR2, AXIN1, AXL, B4GALT1, B9D1, BACE1, BACE2, BAIAP2L2, BAIAP3, BARGIN, BASP1, BCAM, BDKRB1
- BDKRB2, BEST1, BEST2, BEST3, BEST4, BFSP1, BFSP2, BICD1, BIN1, BLK, BLNK, BLTP1, BLTP2, BMPR1A, BMPR1B, BMPR2, BOC, BRAF, BRS3, BSG, BSND, BST1, BST2, BTC, BTK, BTLA, BTN2A1, BTN2A2, BTN3A1, BTN3A2, BTN3A3, BTNL8, BTNL9, C11orf24, C1QB, C1QBP, C1QTNF1, C1QTNF5, C1orf210, C2CD2L, C2CD5, C2orf88, C3AR1, C5AR1, C5AR2, CA12, CA2, CA4, CA9, CABP1
- CABP2, CABP7, CACFD1, CACNA1A, CACNA1C, CACNA1G, CACNA1H, CACNA1S, CACNA2D1, CACNB1, CACNB2, CACNG1, CACNG4, CACNG6, CACNG7, CACNG8, CADM1, CADM2, CADM3, CADM4, CALCR, CALCRL, CALHM1, CALHM2, CALHM3, CALHM4, CALHM6, CALM1, CALM2, CALM3, CALN1, CALY, CAMK1G, CAMK2D, CAMKV, CANT1, CAP1, CAP2, CAPN1, CAPN2, CAPNS1, CAPNS2, CARD11, CARMIL1, CARMIL2, CARMIL3, CASK, CASP1, CASP8, CASR
- CATIP, CATSPER1, CAV1, CAV2, CAV3, CAVIN1, CAVIN4, CBARP, CBL, CC2D2A, CCDC198, CCDC25, CCDC78, CCDC88A, CCKAR, CCKBR, CCNY, CCNYL1, CCR1, CCR10, CCR2, CCR3, CCR4, CCR5, CCR6, CCR7, CCR8, CCR9, CCRL2, CD109, CD14, CD151, CD160, CD163, CD163L1, CD164, CD177, CD180, CD19, CD1A, CD1B, CD1C, CD1D, CD2, CD200, CD200R1, CD200R1L, CD209, CD22, CD226
- CD24, CD244, CD247, CD27, CD274, CD276, CD28, CD300A, CD300C, CD300E, CD300LB, CD300LD, CD300LF, CD300LG, CD320, CD33, CD34, CD36, CD37, CD38, CD3D, CD3E, CD3G, CD4, CD40, CD40LG, CD44, CD46, CD47, CD48, CD5, CD52, CD53, CD55, CD58, CD59, CD6, CD63, CD68, CD69, CD7, CD70, CD72, CD74, CD79A, CD79B, CD80, CD81, CD82, CD84
- CD86, CD8A, CD8B, CD8B2, CD9, CD93, CD96, CD99, CD99L2, CDC37, CDC42, CDC42BPB, CDC42SE1, CDC42SE2, CDCP1, CDH1, CDH10, CDH11, CDH12, CDH13, CDH15, CDH16, CDH17, CDH18, CDH19, CDH2, CDH20, CDH22, CDH23, CDH24, CDH26, CDH3, CDH4, CDH5, CDH6, CDH7, CDH8, CDH9, CDHR1, CDHR2, CDHR3, CDHR5, CDIPT, CDK14, CDK16, CDK5, CDK5R2, CDON, CEACAM1, CEACAM19
- CEACAM20, CEACAM21, CEACAM3, CEACAM4, CEACAM5, CEACAM6, CEACAM7, CEACAM8, CELSR1, CELSR2, CELSR3, CEMIP, CEMIP2, CEP290, CERK, CERS6, CFAP126, CFAP95, CFC1, CFTR, CGAS, CHAD, CHIC1, CHIC2, CHL1, CHP1, CHP2, CHRM1, CHRM2, CHRM3, CHRM4, CHRM5, CHRNA1, CHRNA10, CHRNA2, CHRNA3, CHRNA4, CHRNA5, CHRNA7, CHRNA9, CHRNB1, CHRNB2, CHRNB3, CHRNB4, CHRND, CHRNE, CHRNG, CIB1, CIB2, CISH
- CKAP4, CKB, CLASP2, CLCA1, CLCA2, CLCA4, CLCN1, CLCN2, CLCN3, CLCN5, CLCNKA, CLCNKB, CLDN1, CLDN10, CLDN11, CLDN12, CLDN14, CLDN15, CLDN16, CLDN17, CLDN18, CLDN19, CLDN2, CLDN20, CLDN22, CLDN23, CLDN24, CLDN25, CLDN3, CLDN34, CLDN4, CLDN5, CLDN6, CLDN7, CLDN8, CLDN9, CLDND1, CLEC10A, CLEC12A, CLEC12B, CLEC14A, CLEC2A, CLEC2B, CLEC2D, CLEC2L, CLEC4A, CLEC4C, CLEC4D, CLEC4E, CLEC4G
- CLEC4M, CLEC5A, CLEC6A, CLEC7A, CLECL1P, CLIC1, CLIC3, CLIC4, CLIC5, CLIC6, CLIP3, CLMP, CLN3, CLRN1, CLTRN, CLU, CMKLR1, CMKLR2, CMTM6, CNGA1, CNGA2, CNGA3, CNGA4, CNGB1, CNGB3, CNKSR3, CNNM1, CNNM2, CNNM3, CNNM4, CNR1, CNR2, CNST, CNTFR, CNTN1, CNTN2, CNTN3, CNTN4, CNTN5, CNTN6, CNTNAP1, CNTNAP3, COBL, COL13A1, COL23A1, COMT, COPB1, COQ8B, CORIN, CORO1C
- CPAMD8, CPD, CPLX3, CPLX4, CPM, CPNE1, CPNE2, CPNE3, CPNE6, CPNE7, CPO, CPS1, CPTP, CR1, CR2, CRACR2A, CRB1, CRB2, CRB3, CRCP, CRHR1, CRHR2, CRIM1, CRIPTO, CRIPTO3, CRK, CRKL, CRLF2, CRTAM, CSF1, CSF1R, CSF2RA, CSF2RB, CSF3R, CSK, CSMD2, CSMD3, CSNK1D, CSPG4, CSPG5, CT83, CTLA4, CTNNA1, CTNNA2, CTNNAL1, CTNNB1, CTNND1, CTSB, CTSG, CTSK
- CTSL, CTTN, CUBN, CX3CL1, CX3CR1, CXADR, CXCL16, CXCR1, CXCR2, CXCR3, CXCR4, CXCR5, CXCR6, CYBA, CYBB, CYBRD1, CYLD, CYP2W1, CYSLTR1, CYSLTR2, CYTH1, CYTH2, CYTH3, CYTH4, DAB2IP, DAG1, DAGLA, DAGLB, DBNL, DCBLD2, DCC, DCHS1, DCLK3, DCN, DCST1, DCSTAMP, DCUN1D3, DDR1, DDR2, DDX3X, DEF6, DENND2B, DENND4C, DES, DGKB, DGKD, DGKH, DGKK, DGKQ, DGKZ
- DHH, DIAPH1, DIO1, DIO3, DIP2A, DIRAS1, DIRAS2, DIRAS3, DLG1, DLG2, DLG4, DLG5, DLGAP1, DLGAP2, DLGAP3, DLK1, DLK2, DLL1, DLL3, DLL4, DMD, DMPK, DMTN, DNAJA3, DNAJB4, DNAJC5, DNAJC9, DNER, DNM1, DOC2B, DOCK4, DOCK5, DOCK8, DOK3, DOK7, DPEP1, DPP10, DPP4, DPP6, DRAM2, DRD1, DRD2, DRD3, DRD4, DRD5, DRP2, DSC1, DSC2, DSC3, DSCAM
- DSCAML1, DSG1, DSG2, DSG3, DSG4, DSP, DSTYK, DTNA, DTNB, DUOX1, DUOX2, DUSP15, DVL1, DVL2, DYM, DYNAP, DYNC2H1, DYSF, DYTN, ECE1, ECRG4, ECSCR, EDA, EDA2R, EDAR, EDNRA, EDNRB, EEF1A1, EFNA1, EFNA2, EFNA3, EFNA4, EFNA5, EFNB1, EFNB2, EFNB3, EFR3A, EFR3B, EGFR, EHD1, EHD2, EHD3, EHD4, EIF4A1, ELAPOR1, ELAPOR2, ELFN1, ELMO1, EMB, EMC1
- EMCN, EMP2, ENG, ENO1, ENO2, ENOX1, ENOX2, ENPEP, ENPP1, ENPP3, ENPP4, ENPP6, ENPP7, ENTPD1, ENTPD2, ENTPD3, ENTPD6, ENTPD8, ENTREP1, EPB41L2, EPB41L3, EPB41L5, EPB42, EPCAM, EPGN, EPHA1, EPHA10, EPHA2, EPHA3, EPHA4, EPHA5, EPHA6, EPHA7, EPHA8, EPHB1, EPHB2, EPHB3, EPHB4, EPHB6, EPN1, EPOR, EPPK1, EPS15, EPS15L1, ERAS, ERBB2, ERBB3, ERBB4, ERBIN, EREG
- ERMAP, ERRFI1, ERVFC1, ERVFRD-1, ERVK-10, ERVK-18, ERVK-19, ERVK-21, ERVK-24, ERVK-25, ERVK-5, ERVK-6, ERVK-7, ERVK-8, ERVK-9, ERVK13-1, ERVMER34-1, ERVPABLB-1, ERVS71-1, ERVW-1, ESAM, ESR1, ESYT1, ESYT2, ESYT3, EVC, EVC2, EWSR1, EXOC1, EXOC7, EXTL3, EZR, F11R, F2R, F2RL1, F2RL2, F2RL3, F3, FA2H, FADD, FAIM2, FAM120A, FAM168B, FAM171A1, FAM174B, FAM187A, FAM187B, FAM200A, FAM83F, FAP
- FARP1, FAS, FASLG, FAT1, FAT2, FAT4, FBXW7-AS1, FCAMR, FCAR, FCER1A, FCER1G, FCER2, FCGR1A, FCGR1BP, FCGR2A, FCGR2B, FCGR2C, FCGR3A, FCGR3B, FCGRT, FCHSD2, FCMR, FCN1, FCRL1, FCRL2, FCRL3, FCRL4, FCRL5, FCRL6, FER, FER1L5, FES, FEZ1, FFAR1, FFAR2, FFAR3, FFAR4, FGF13, FGFBP1, FGFR1, FGFR2, FGFR3, FGFR4, FGFRL1, FGR, FIMP, FKRP, FLNA, FLOT1, FLOT2
- FLRT1, FLRT2, FLRT3, FLT1, FLT3, FLT3LG, FLT4, FLVCR1, FLVCR2, FMN1, FMN2, FMNL1, FMNL3, FMR1, FNBP1, FNBP1L, FNDC5, FOLH1, FOLR1, FOLR2, FPR1, FPR2, FPR3, FRAS1, FREM2, FRMD6, FRMD8, FRMPD1, FRMPD2, FRRS1L, FSHR, FURIN, FXYD1, FXYD3, FXYD4, FXYD5, FXYD6, FXYD7, FYN, FZD1, FZD10, FZD2, FZD3, FZD4, FZD5, FZD6, FZD7, FZD8, FZD9, GAB2
- GABBR1, GABBR2, GABRA1, GABRA2, GABRA3, GABRA4, GABRA5, GABRA6, GABRB1, GABRB2, GABRB3, GABRD, GABRE, GABRG1, GABRG2, GABRG3, GABRP, GABRQ, GABRR1, GABRR2, GABRR3, GALR1, GALR2, GALR3, GAP43, GAPT, GAS1, GAS2L2, GBP1, GCGR, GCSAM, GDE1, GDF5, GDNF, GDPD2, GEM, GFAP, GFRA1, GFRA2, GFRA3, GFRA4, GFRAL, GGT1, GGT2P, GHR, GHRHR, GHSR, GIPR, GJA1, GJA10
- GJA3, GJA4, GJA5, GJA8, GJA9, GJB1, GJB2, GJB3, GJB4, GJB5, GJB6, GJB7, GJC1, GJC2, GJC3, GJD2, GJD3, GJD4, GJE1, GLDN, GLG1, GLIPR1L1, GLP1R, GLP2R, GLRA1, GLRA2, GLRA3, GLRB, GLUL, GML, GNA11, GNA12, GNA13, GNA15, GNAI1, GNAI2, GNAI3, GNAL, GNAO1, GNAQ, GNAS, GNB1, GNB2, GNB3, GNG10, GNG11, GNG12, GNG13, GNG14, GNG2
- GNG3, GNG4, GNG5, GNG5B, GNG7, GNG8, GNGT1, GNGT2, GNRHR, GNRHR2, GOLGA7B, GOLPH3, GOT2, GP1BA, GP1BB, GP2, GP5, GP6, GP9, GPBAR1, GPC1, GPC2, GPC3, GPC4, GPC5, GPC6, GPER1, GPHA2, GPHN, GPI, GPIHBP1, GPM6A, GPM6B, GPNMB, GPR101, GPR107, GPR119, GPR12, GPR132, GPR135, GPR139, GPR141, GPR142, GPR143, GPR146, GPR148, GPR149, GPR15, GPR150, GPR151
- GPR152, GPR153, GPR156, GPR158, GPR160, GPR161, GPR162, GPR17, GPR171, GPR173, GPR174, GPR176, GPR179, GPR18, GPR182, GPR183, GPR19, GPR20, GPR21, GPR22, GPR25, GPR26, GPR27, GPR3, GPR31, GPR32, GPR32P1, GPR33, GPR34, GPR35, GPR37, GPR37L1, GPR39, GPR4, GPR42, GPR45, GPR50, GPR52, GPR55, GPR6, GPR61, GPR62, GPR63, GPR65, GPR68, GPR75, GPR78, GPR82, GPR83, GPR84
- GPR85, GPR87, GPR88, GPRC5A, GPRC5B, GPRC5C, GPRC5D, GPRC6A, GPRIN1, GPSM1, GPSM2, GRAMD1A, GRAMD1B, GRAMD1C, GRAMD2A, GRB7, GREM1, GREM2, GRIA1, GRIA2, GRIA3, GRIA4, GRIK1, GRIK2, GRIK3, GRIK4, GRIK5, GRIN1, GRIN2A, GRIN2B, GRIN2C, GRIN2D, GRIN3A, GRIN3B, GRK2, GRK5, GRM1, GRM2, GRM3, GRM4, GRM5, GRM6, GRM7, GRM8, GRPR, GSG1L, GSK3B, GUCA1B, GUCY2C, GUCY2D
- GYPA, GYPB, GYPC, HAS2, HAS3, HAVCR1, HAVCR2, HAX1, HBEGF, HCAR1, HCAR2, HCAR3, HCN1, HCN2, HCN3, HCN4, HCRTR1, HCRTR2, HCST, HEG1, HEPACAM, HEPH, HERVK, HFE, HHIP, HHLA2, HIDE1, HJV, HLA-A, HLA-B, HLA-C, HLA-DPA1, HLA-DPB1, HLA-DQA1, HLA-DQA2, HLA-DQB1, HLA-DQB2, HLA-DRA, HLA-DRB1, HLA-DRB3, HLA-DRB4, HLA-DRB5, HLA-E, HLA-F, HLA-G, HLA-H, HM13, HMGB1, HMMR, HNRNPK
- HOMER2, HPN, HRAS, HRH1, HRH2, HRH3, HRH4, HSP90AA1, HSP90AB1, HSPA8, HTR1A, HTR1B, HTR1D, HTR1E, HTR1F, HTR2A, HTR2B, HTR2C, HTR3A, HTR3B, HTR3C, HTR3D, HTR3E, HTR4, HTR5A, HTR6, HTR7, HTRA1, HVCN1, HYAL2, HYAL3, HYCC1, HYCC2, ICAM1, ICAM2, ICAM3, ICAM4, ICAM5, ICOS, ICOSLG, IDE, IFITM1, IFITM10, IFITM2, IFITM3, IFITM5, IFNAR1, IFNAR2, IFNGR1, IFNGR2
- IFNLR1, IGDCC3, IGDCC4, IGF1R, IGF2R, IGFLR1, IGHA1, IGHA2, IGHD, IGHD1-1, IGHE, IGHG1, IGHG2, IGHG3, IGHG4, IGHJ1, IGHV1-18, IGHV1-2, IGHV1-24, IGHV1-3, IGHV1-38-4, IGHV1-45, IGHV1-46, IGHV1-58, IGHV1-69, IGHV1-69-2, IGHV1-69D, IGHV1-8, IGHV2-26, IGHV2-5, IGHV2-70, IGHV2-70D, IGHV3-11, IGHV3-13, IGHV3-15, IGHV3-16, IGHV3-20, IGHV3-21, IGHV3-23, IGHV3-30, IGHV3-30-3, IGHV3-30-5, IGHV3-33, IGHV3-35, IGHV3-38, IGHV3-38-3, IGHV3-43, IGHV3-43D, IGHV3-48, IGHV3-49
- IGHV3-53, IGHV3-64, IGHV3-64D, IGHV3-66, IGHV3-7, IGHV3-72, IGHV3-73, IGHV3-74, IGHV3-9, IGHV4-28, IGHV4-30-2, IGHV4-30-4, IGHV4-31, IGHV4-34, IGHV4-38-2, IGHV4-39, IGHV4-4, IGHV4-59, IGHV4-61, IGHV5-10-1, IGHV5-51, IGHV6-1, IGHV7-4-1, IGHV7-81, IGHV8-51-1, IGKC, IGKJ1, IGKV1-12, IGKV1-13, IGKV1-16, IGKV1-17, IGKV1-27, IGKV1-33, IGKV1-37, IGKV1-39, IGKV1-5, IGKV1-6, IGKV1-8, IGKV1-9, IGKV1D-12, IGKV1D-13, IGKV1D-16, IGKV1D-17, IGKV1D-33, IGKV1D-37, IGKV1D-39, IGKV1D-42, IGKV1D-43, IGKV1D-8, IGKV2-24
- IGKV2-28, IGKV2-29, IGKV2-30, IGKV2-40, IGKV2D-24, IGKV2D-26, IGKV2D-28, IGKV2D-29, IGKV2D-30, IGKV2D-40, IGKV3-11, IGKV3-15, IGKV3-20, IGKV3-7, IGKV3D-11, IGKV3D-15, IGKV3D-20, IGKV3D-7, IGKV4-1, IGKV5-2, IGKV6-21, IGKV6D-21, IGKV6D-41, IGLC1, IGLC2, IGLC3, IGLC6, IGLC7, IGLJ1, IGLV1-36, IGLV1-40, IGLV1-44, IGLV1-47, IGLV1-50, IGLV1-51, IGLV10-54, IGLV11-55, IGLV2-11, IGLV2-14, IGLV2-18, IGLV2-23, IGLV2-33, IGLV2-8, IGLV3-1, IGLV3-10, IGLV3-12, IGLV3-16, IGLV3-19, IGLV3-21, IGLV3-22
- IGLV3-25, IGLV3-27, IGLV3-32, IGLV3-9, IGLV4-3, IGLV4-60, IGLV4-69, IGLV5-37, IGLV5-39, IGLV5-45, IGLV5-48, IGLV5-52, IGLV6-57, IGLV7-43, IGLV7-46, IGLV8-61, IGLV9-49, IGSF11, IGSF21, IGSF23, IGSF3, IGSF5, IGSF8, IGSF9, IGSF9B, IHH, IL10RA, IL10RB, IL12RB1, IL13RA2, IL17RA, IL17RB, IL17RC, IL17RD, IL17RE, IL18R1, IL18RAP, IL1R1, IL1R2, IL1RAP, IL1RAPL1, IL1RAPL2, IL1RL1, IL1RL2, IL20RA, IL21R, IL22RA1, IL22RA2, IL23R, IL27RA
- IL2RA, IL2RB, IL2RG, IL31RA, IL3RA, IL4R, IL6R, IL6ST, IL7R, IL9R, ILDR1, ILDR2, ILK, INPP4A, INPP5A, INPP5D, INPP5E, INPPL1, INSR, IPCEF1, IQGAP1, IRGM, IRS4, ISLR2, ITCH, ITGA1, ITGA2, ITGA2B, ITGA3, ITGA4, ITGA5, ITGA6, ITGA7, ITGA8, ITGA9, ITGAD, ITGAL, ITGAM, ITGAV, ITGAX, ITGB1, ITGB1BP1, ITGB2, ITGB3, ITGB3BP, ITGB4, ITGB5, ITGB6, ITGB7, ITGB8
- ITLN1, ITM2B, ITM2C, ITPRIP, ITPRIPL1, ITSN1, IYD, IZUMO1, IZUMO1R, IZUMO3, JAG1, JAG2, JAK1, JAK2, JAM2, JAM3, JAML, JOSD1, JPH1, JPH2, JPH3, JPH4, JUP, KARS1, KATNAL2, KCNA1, KCNA2, KCNA3, KCNA4, KCNA5, KCNA6, KCNAB1, KCNAB2, KCNB1, KCNB2, KCNC1, KCNC2, KCNC3, KCND1, KCND2, KCND3, KCNE1, KCNE2, KCNE3, KCNF1, KCNG1, KCNG2, KCNG3, KCNG4, KCNH1
- KCNH2, KCNH3, KCNH6, KCNH7, KCNIP1, KCNIP2, KCNIP3, KCNIP4, KCNJ1, KCNJ10, KCNJ12, KCNJ13, KCNJ15, KCNJ16, KCNJ18, KCNJ2, KCNJ4, KCNK1, KCNK10, KCNK12, KCNK13, KCNK16, KCNK17, KCNK18, KCNK2, KCNK3, KCNK4, KCNK9, KCNMA1, KCNN3, KCNN4, KCNQ1, KCNQ2, KCNQ3, KCNQ4, KCNQ5, KCNS1, KCNS2, KCNS3, KCNT1, KCNT2, KCNU1, KCNV1, KCNV2, KCTD3, KCTD7, KDR, KEL, KIAA0319, KIAA0319L
- KIR2DL1, KIR2DL2, KIR2DL3, KIR2DL4, KIR2DL5A, KIR2DL5B, KIR2DS1, KIR2DS2, KIR2DS3, KIR2DS4, KIR2DS5, KIR3DL1, KIR3DL2, KIR3DL3, KIR3DS1, KIRREL1, KIRREL2, KIRREL3, KISS1R, KIT, KITLG, KL, KLB, KLRB1, KLRC1, KLRC2, KLRD1, KLRF1, KLRF2, KLRG1, KLRK1, KRAS, KREMEN1, KREMEN2, KRIT1, KRT1, KSR1, L1CAM, LAG3, LAIR1, LAMP1, LAMP2, LAMP5, LANCL1, LANCL2, LAPTM4B, LAT, LAT2, LAX1, LAYN
- LCK, LCT, LCTL, LDLR, LDLRAD3, LEPR, LGALS3BP, LGR4, LGR5, LGR6, LHCGR, LHFPL5, LIFR, LILRA1, LILRA2, LILRA3, LILRA4, LILRA5, LILRA6, LILRB1, LILRB2, LILRB3, LILRB4, LILRB5, LIMA1, LIME1, LIMS1, LIMS2, LIN7A, LIN7B, LIN7C, LINGO1, LIPE, LIPH, LIPI, LITAF, LMBR1L, LMBRD1, LMBRD2, LNPEP, LNX1, LPAR1, LPAR2, LPAR3, LPAR4, LPAR5, LPAR6, LPCAT1, LPCAT2, LPL
- LPP, LPXN, LRBA, LRCH4, LRFN1, LRFN2, LRFN3, LRFN4, LRFN5, LRIG1, LRIG2, LRIG3, LRIT1, LRIT2, LRP1, LRP12, LRP2, LRP3, LRP4, LRP5, LRP6, LRP8, LRPAP1, LRRC15, LRRC26, LRRC32, LRRC38, LRRC4, LRRC4B, LRRC4C, LRRC52, LRRC55, LRRC8A, LRRC8B, LRRC8C, LRRC8D, LRRC8E, LRRK1, LRRN1, LRRN2, LRRN3, LRRTM1, LRRTM2, LRRTM3, LRRTM4, LRTM2, LSAMP, LSP1, LSR, LTB
- LTB4R, LTB4R2, LTBR, LTK, LVRN, LY6D, LY6E, LY6G6C, LY6G6D, LY6G6F, LY6H, LY6K, LY6L, LY6S, LY9, LYN, LYNX1, LYPD1, LYPD2, LYPD3, LYPD4, LYPD5, LYPD6, LYPD6B, LYPD8, LYPLA1, LYSMD3, LYVE1, LZTS1, M6PR, MACF1, MADCAM1, MADD, MAEA, MAG, MAGED1, MAGEE1, MAGI1, MAGI2, MAGI3, MAGT1, MAL, MAL2, MAP3K12, MAP3K7, MAP4K2, MAP7, MAPKAP1, MAPT, MARCHF1
- MARCHF2, MARCKS, MARCKSL1, MARCO, MARK1, MARK2, MARK3, MARVELD1, MARVELD2, MAS1, MAS1L, MAST1, MAST2, MBLAC2, MBP, MC1R, MC2R, MC3R, MC4R, MC5R, MCAM, MCC, MCF2L, MCHR1, MCHR2, MCOLN1, MCOLN2, MCOLN3, MDGA1, MDGA2, MEGF10, MEGF11, MELK, MELTF, MEP1B, MERTK, MET, MFAP3, MFAP3L, MFRP, MFSD10, MFSD13A, MFSD2A, MFSD2B, MFSD4B, MFSD5, MGAM, MGLL, MGRN1, MIB1
- MICA, MICALL2, MICB, MIEN1, MILR1, MINAR1, MINPP1, MIP, MKS1, MLC1, MLIP, MLKL, MLNR, MME, MMP14, MMP15, MMP16, MMP17, MMP24, MMP25, MOG, MOSMO, MPDZ, MPIG6B, MPL, MPP1, MPP3, MPP7, MPZ, MPZL1, MPZL2, MPZL3, MR1, MRAP, MRAP2, MRAS, MRC1, MREG, MRGPRD, MRGPRE, MRGPRF, MRGPRG, MRGPRX1, MRGPRX2, MRGPRX3, MRGPRX4, MS4A1, MSLN, MSN, MST1R
- MTCL1, MTM1, MTMR1, MTNR1A, MTNR1B, MTOR, MTUS1, MUC1, MUC13, MUC15, MUC16, MUC17, MUC20, MUC21, MUC4, MUCL3, MUSK, MXRA8, MYH9, MYLIP, MYMK, MYMX, MYO1D, MYO1G, MYOF, MYOT, MYZAP, NAALAD2, NAALADL1, NAE1, NALCN, NALF1, NAPA, NCAM1, NCAM2, NCEH1, NCKAP1, NCKAP1L, NCL, NCMAP, NCOR1, NCR1, NCR2, NCR3, NCR3LG1, NCS1, NCSTN, NDRG1, NECAB2, NECAP1
- NECAP2, NECTIN1, NECTIN2, NECTIN3, NECTIN4, NEDD4, NEDD9, NEGR1, NEO1, NETO1, NETO2, NEU1, NEU3, NEU4, NEURL1, NF1, NFAM1, NFASC, NGFR, NHERF1, NHERF2, NHERF4, NHS, NINJ1, NINJ2, NIPA1, NIPA2, NIPAL4, NISCH, NKAIN1, NKAIN2, NKAIN3, NKAIN4, NKD1, NKD2, NKG7, NKTR, NLGN1, NLGN2, NLGN3, NLGN4X, NLGN4Y, NLRP10, NLRP6, NMBR, NMUR1, NMUR2, NOD1, NOD2, NOS1

Category: plasma membrane (part 1 of 2)